Epinephrine
Homo sapiens, Comparative Toxicogenomics Database, MeSH D004837

Epinephrine results in increased activity of protein:
- ADRA1A, ADRA1B, ADRA1D (PMID 15306222)
- SOD1, SOD2 (PMID 11163531)
- ADRB1 (PMID 30155694)
- ADRB2 (PMID 1389726)
- CASP3 (PMID 10728402)
- LIPE (PMID 7155675)
- REN (PMID 6314140)

Epinephrine results in increased expression of protein:
- BCL2, HIF1A, HK2, PCNA, PKM (PMID 36423730)
- FAS, FASLG (PMID 10728402)
- SOD1, SOD2 (PMID 11163531)

Epinephrine results in increased expression of mRNA:
- CA2, CTSK, ITGAV (PMID 12729923)
- SOD1, SOD2 (PMID 11163531)

Epinephrine binds to protein:
- ADRA1A, ADRA1D (PMID 8183249)

Epinephrine results in increased phosphorylation of protein:
- EPHA4 (PMID 22273509)

Epinephrine results in decreased expression of protein:
- INS (PMID 6018752)

Epinephrine results in decreased activity of protein:
- P2RX7 (PMID 15459114)

Epinephrine results in decreased cleavage of protein:
- PARP1 (PMID 36423730)

Epinephrine binds to protein mutant form:
- SOD1 (PMID 23612299)

Interactions in context:
- Carvedilol inhibits the reaction [[Epinephrine results in increased activity of ADRA1A protein] which results in increased abundance of Calcium] (PMID 15306222)
- Epinephrine binds to and results in increased activity of ADRA1A protein (PMID 20030735)
- [Epinephrine binds to and results in increased activity of ADRA1A protein] which results in increased abundance of Calcium (PMID 20030735)
- Epinephrine inhibits the reaction [ADRA1A protein binds to Prazosin] (PMID 20030735)
- [Epinephrine results in increased activity of ADRA1A protein] which results in increased abundance of Calcium (PMID 15306222)
- Phentolamine inhibits the reaction [[Epinephrine results in increased activity of ADRA1A protein] which results in increased abundance of Calcium] (PMID 15306222)
- Carvedilol inhibits the reaction [[Epinephrine results in increased activity of ADRA1B protein] which results in increased abundance of Calcium] (PMID 15306222)
- Epinephrine binds to and results in increased activity of ADRA1B protein (PMID 20030735)
- [Epinephrine binds to and results in increased activity of ADRA1B protein] which results in increased abundance of Calcium (PMID 20030735)
- Epinephrine inhibits the reaction [ADRA1B protein binds to Prazosin] (PMID 20030735)
- [Epinephrine results in increased activity of ADRA1B protein] which results in increased abundance of Calcium (PMID 15306222)
- Phentolamine inhibits the reaction [[Epinephrine results in increased activity of ADRA1B protein] which results in increased abundance of Calcium] (PMID 15306222)
- Carvedilol inhibits the reaction [[Epinephrine results in increased activity of ADRA1D protein] which results in increased abundance of Calcium] (PMID 15306222)
- Epinephrine binds to and results in increased activity of ADRA1D protein (PMID 20030735)
- [Epinephrine binds to and results in increased activity of ADRA1D protein] which results in increased abundance of Calcium (PMID 20030735)
- Epinephrine inhibits the reaction [ADRA1D protein binds to Prazosin] (PMID 20030735)
- [Epinephrine results in increased activity of ADRA1D protein] which results in increased abundance of Calcium (PMID 15306222)
- Phentolamine inhibits the reaction [[Epinephrine results in increased activity of ADRA1D protein] which results in increased abundance of Calcium] (PMID 15306222)
- ADRA2A promotes the reaction [Epinephrine results in increased expression of CCND1 protein] (PMID 17680988)
- ADRA2A promotes the reaction [Epinephrine results in increased phosphorylation of CREB1 protein] (PMID 17680988)
- ADRA2A promotes the reaction [Epinephrine results in increased phosphorylation of MAPK1 protein] (PMID 17680988)
- ADRA2A promotes the reaction [Epinephrine results in increased phosphorylation of MAPK3 protein] (PMID 17680988)
- Epinephrine binds to and results in increased activity of ADRA2A protein (PMID 20030735)
- [Epinephrine binds to and results in increased activity of ADRA2A protein] which results in increased abundance of Calcium (PMID 20030735)
- Epinephrine inhibits the reaction [ADRA2A protein binds to 2-methoxyidazoxan] (PMID 20030735)
- ADRA2B promotes the reaction [Epinephrine results in increased expression of CCND1 protein] (PMID 17680988)
- ADRA2B promotes the reaction [Epinephrine results in increased phosphorylation of CREB1 protein] (PMID 17680988)
- ADRA2B promotes the reaction [Epinephrine results in increased phosphorylation of MAPK1 protein] (PMID 17680988)
- ADRA2B promotes the reaction [Epinephrine results in increased phosphorylation of MAPK3 protein] (PMID 17680988)
- Epinephrine binds to and results in increased activity of ADRA2B protein (PMID 20030735)
- [Epinephrine binds to and results in increased activity of ADRA2B protein] which results in increased abundance of Calcium (PMID 20030735)
- Epinephrine inhibits the reaction [ADRA2B protein binds to 2-methoxyidazoxan] (PMID 20030735)
- ADRA2C promotes the reaction [Epinephrine results in increased expression of CCND1 protein] (PMID 17680988)
- ADRA2C promotes the reaction [Epinephrine results in increased phosphorylation of CREB1 protein] (PMID 17680988)
- ADRA2C promotes the reaction [Epinephrine results in increased phosphorylation of MAPK1 protein] (PMID 17680988)
- ADRA2C promotes the reaction [Epinephrine results in increased phosphorylation of MAPK3 protein] (PMID 17680988)
- Epinephrine binds to and results in increased activity of ADRA2C protein (PMID 20030735)
- [Epinephrine binds to and results in increased activity of ADRA2C protein] which results in increased abundance of Calcium (PMID 20030735)
- Epinephrine inhibits the reaction [ADRA2C protein binds to 2-methoxyidazoxan] (PMID 20030735)
- columbamine inhibits the reaction [Epinephrine results in increased activity of ADRB1 protein] (PMID 30155694)
- epiberberine affects the reaction [Epinephrine results in increased activity of ADRB1 protein] (PMID 30155694)
- Epinephrine binds to and results in increased activity of ADRB1 protein (PMID 14730417)
- [Epinephrine binds to and results in increased activity of ADRB1 protein] which results in increased abundance of Cyclic AMP (PMID 14730417)
- Epinephrine inhibits the reaction [cyanopindolol binds to ADRB1 protein] (PMID 14730417)
- Epinephrine inhibits the reaction [Iodocyanopindolol binds to ADRB1 protein] (PMID 8096834)
- Harmaline affects the reaction [Epinephrine results in increased activity of ADRB1 protein] (PMID 30155694)
- Harmine affects the reaction [Epinephrine results in increased activity of ADRB1 protein] (PMID 30155694)
- Nebivolol inhibits the reaction [Epinephrine results in increased activity of ADRB1 protein] (PMID 30155694)
- nuciferine affects the reaction [Epinephrine results in increased activity of ADRB1 protein] (PMID 30155694)
- palmatine inhibits the reaction [Epinephrine results in increased activity of ADRB1 protein] (PMID 30155694)
- Propranolol inhibits the reaction [Epinephrine results in increased activity of ADRB1 protein] (PMID 30155694)
- 3,4-dihydroxyphenyllactic acid inhibits the reaction [Epinephrine results in increased activity of ADRB2 protein] (PMID 30155694)
- anhydroicaritin inhibits the reaction [Epinephrine results in increased activity of ADRB2 protein] (PMID 30155694)
- Atenolol inhibits the reaction [Epinephrine binds to and results in increased activity of ADRB2 protein] (PMID 12920204)
- Atenolol inhibits the reaction [[Epinephrine binds to and results in increased activity of ADRB2 protein] which results in increased abundance of Cyclic AMP] (PMID 12920204)
- Carvedilol inhibits the reaction [Epinephrine binds to and results in increased activity of ADRB2 protein] (PMID 16225854)
- columbamine inhibits the reaction [Epinephrine results in increased activity of ADRB2 protein] (PMID 30155694)
- Emodin inhibits the reaction [Epinephrine results in increased activity of ADRB2 protein] (PMID 30155694)
- epiberberine inhibits the reaction [Epinephrine results in increased activity of ADRB2 protein] (PMID 30155694)
- Epinephrine binds to and results in increased activity of ADRB2 protein (PMID 12920204, 14730417)
- [Epinephrine binds to and results in increased activity of ADRB2 protein] which results in increased abundance of Cyclic AMP (PMID 12920204, 14730417)
- Epinephrine inhibits the reaction [cyanopindolol binds to ADRB2 protein] (PMID 14730417)
- Epinephrine promotes the reaction [GRK2 protein results in increased phosphorylation of ADRB2 protein] (PMID 14722251)
- Epinephrine promotes the reaction [GRK5 protein results in increased phosphorylation of ADRB2 protein] (PMID 14722251)
- Epinephrine results in increased phosphorylation of and results in increased localization of ADRB2 protein (PMID 14722251)
- Harmaline inhibits the reaction [Epinephrine results in increased activity of ADRB2 protein] (PMID 30155694)
- Harmine inhibits the reaction [Epinephrine results in increased activity of ADRB2 protein] (PMID 30155694)
- ICI 118551 inhibits the reaction [Epinephrine binds to and results in increased activity of ADRB2 protein] (PMID 12920204)
- ICI 118551 inhibits the reaction [[Epinephrine binds to and results in increased activity of ADRB2 protein] which results in increased abundance of Cyclic AMP] (PMID 12920204)
- ICI 118551 inhibits the reaction [Epinephrine results in increased activity of ADRB2 protein] (PMID 30155694)
- liquiritin inhibits the reaction [Epinephrine results in increased activity of ADRB2 protein] (PMID 30155694)
- nuciferine inhibits the reaction [Epinephrine results in increased activity of ADRB2 protein] (PMID 30155694)
- palmatine inhibits the reaction [Epinephrine results in increased activity of ADRB2 protein] (PMID 30155694)
- Propranolol inhibits the reaction [Epinephrine binds to and results in increased activity of ADRB2 protein] (PMID 12920204)
- Propranolol inhibits the reaction [[Epinephrine binds to and results in increased activity of ADRB2 protein] which results in increased abundance of Cyclic AMP] (PMID 12920204)
- Propranolol inhibits the reaction [Epinephrine results in increased activity of ADRB2 protein] (PMID 30155694)
- protopine inhibits the reaction [Epinephrine results in increased activity of ADRB2 protein] (PMID 30155694)
- Synephrine inhibits the reaction [Epinephrine results in increased activity of ADRB2 protein] (PMID 30155694)
- tetrahydrocolumbamine inhibits the reaction [Epinephrine results in increased activity of ADRB2 protein] (PMID 30155694)
- Epinephrine binds to and results in increased activity of ADRB3 protein (PMID 14730417, 1682311)
- [Epinephrine binds to and results in increased activity of ADRB3 protein] which results in increased abundance of Cyclic AMP (PMID 14730417)
- Epinephrine inhibits the reaction [cyanopindolol binds to ADRB3 protein] (PMID 14730417)
- [Epinephrine co-treated with INS protein] results in increased phosphorylation of AKT1 protein (PMID 32305330)
- CALY protein results in decreased secretion of Epinephrine (PMID 30753204)
- Atenolol inhibits the reaction [Epinephrine results in increased activity of CASP3 protein] (PMID 10728402)
- Carvedilol inhibits the reaction [Epinephrine results in increased activity of CASP3 protein] (PMID 10728402)
- CAT results in decreased susceptibility to Epinephrine (PMID 25172298)
- Epinephrine inhibits the reaction [lipopolysaccharide, Escherichia coli O111 B4 results in increased expression of CCL3 mRNA] (PMID 12538206)
- Epinephrine inhibits the reaction [lipopolysaccharide, Escherichia coli O111 B4 results in increased expression of CCL3 protein] (PMID 12538206)
- Propranolol inhibits the reaction [Epinephrine inhibits the reaction [lipopolysaccharide, Escherichia coli O111 B4 results in increased expression of CCL3 protein]] (PMID 12538206)
- [methyllycaconitine binds to and results in decreased activity of CHRNA7 protein] inhibits the reaction [Nicotine results in increased abundance of Epinephrine] (PMID 17498763)
- COMT protein results in increased methylation of Epinephrine (PMID 11160877)
- [Tolcapone results in decreased activity of COMT protein] which results in increased abundance of Epinephrine (PMID 11248589)
- Atenolol inhibits the reaction [Epinephrine results in increased expression of FAS protein] (PMID 10728402)
- Carvedilol inhibits the reaction [Epinephrine results in increased expression of FAS protein] (PMID 10728402)
- Atenolol inhibits the reaction [Epinephrine results in increased expression of FASLG protein] (PMID 10728402)
- Carvedilol inhibits the reaction [Epinephrine results in increased expression of FASLG protein] (PMID 10728402)
- Epinephrine promotes the reaction [Lipopolysaccharides results in increased expression of IL10 protein] (PMID 10588509)
- Epinephrine inhibits the reaction [Lipopolysaccharides results in increased expression of IL1B protein] (PMID 10588509)
- Epinephrine inhibits the reaction [Lipopolysaccharides results in increased expression of IL6 protein] (PMID 10588509)
- Butoxamine inhibits the reaction [Epinephrine results in decreased expression of INS protein] (PMID 6018752)
- Pentolinium Tartrate inhibits the reaction [Epinephrine results in decreased secretion of INS protein] (PMID 1218171)
- Propranolol inhibits the reaction [Epinephrine results in decreased expression of INS protein] (PMID 6018752)
- ITGA2 gene SNP affects the susceptibility to [Aspirin co-treated with Clopidogrel co-treated with Epinephrine] (PMID 16214444)
- Theophylline inhibits the reaction [Epinephrine results in increased activity of LIPE protein] (PMID 7155675)
- Epinephrine inhibits the reaction [Estradiol results in decreased phosphorylation of MAPK1 protein] (PMID 15292328)
- Epinephrine inhibits the reaction [Estradiol results in decreased phosphorylation of MAPK3 protein] (PMID 15292328)
- ICI 118551 inhibits the reaction [Epinephrine results in increased activity of REN protein] (PMID 6314140)
- SLC22A3 protein results in increased uptake of Epinephrine (PMID 20858707)
- SLC29A4 protein results in increased uptake of Epinephrine (PMID 20858707)
- 6-hydroxy-2,5,7,8-tetramethylchroman-2-carboxylic acid inhibits the reaction [Epinephrine results in increased activity of SOD1 protein] (PMID 11163531)
- Atenolol inhibits the reaction [Epinephrine results in increased activity of SOD1 protein] (PMID 11163531)
- Vitamin E inhibits the reaction [Epinephrine results in increased activity of SOD1 protein] (PMID 11163531)
- 6-hydroxy-2,5,7,8-tetramethylchroman-2-carboxylic acid inhibits the reaction [Epinephrine results in increased activity of SOD2 protein] (PMID 11163531)
- Atenolol inhibits the reaction [Epinephrine results in increased activity of SOD2 protein] (PMID 11163531)
- Vitamin E inhibits the reaction [Epinephrine results in increased activity of SOD2 protein] (PMID 11163531)
- SULT1A3 protein results in increased sulfation of Epinephrine (PMID 11181495)
- Epinephrine inhibits the reaction [Lipopolysaccharides results in increased expression of TNF protein] (PMID 10588509)

Effects on cell and tissue processes:
- ADRA2A promotes the reaction [Epinephrine results in increased activation of protein kinase B activity], in PC12 Cells (PMID 17680988)
- ADRA2B promotes the reaction [Epinephrine results in increased activation of protein kinase B activity], in PC12 Cells (PMID 17680988)
- ADRA2C promotes the reaction [Epinephrine results in increased activation of protein kinase B activity], in PC12 Cells (PMID 17680988)
- Atenolol inhibits the reaction [Epinephrine results in increased apoptotic DNA fragmentation], in Coronary Vessels, Endothelial Cells, Cells, Cultured (PMID 10728402)
- Carvedilol inhibits the reaction [Epinephrine results in increased apoptotic DNA fragmentation], in Coronary Vessels, Endothelial Cells, Cells, Cultured (PMID 10728402)
- Epinephrine results in increased apoptotic DNA fragmentation, in Coronary Vessels, Endothelial Cells, Cells, Cultured (PMID 10728402)
- Atenolol inhibits the reaction [Epinephrine results in increased apoptotic process], in Coronary Vessels, Endothelial Cells, Cells, Cultured (PMID 10728402)
- Carvedilol inhibits the reaction [Epinephrine results in increased apoptotic process], in Coronary Vessels, Endothelial Cells, Cells, Cultured (PMID 10728402)
- EGF protein promotes the reaction [Epinephrine inhibits the reaction [Adenosine Triphosphate analog results in increased apoptotic process]], in Cervix Uteri, Epidermis, Cell Line, Tumor (PMID 15459114)
- EGF protein promotes the reaction [[Epinephrine results in decreased activity of P2RX7 protein] inhibits the reaction [Adenosine Triphosphate analog results in increased apoptotic process]], in Cervix Uteri, Epidermis, Cell Line, Tumor (PMID 15459114)
- Epinephrine inhibits the reaction [Adenosine Triphosphate analog results in increased apoptotic process], in Cervix Uteri, Epidermis, Cell Line, Tumor (PMID 15459114)
- [Epinephrine results in decreased activity of P2RX7 protein] inhibits the reaction [Adenosine Triphosphate analog results in increased apoptotic process], in Cervix Uteri, Epidermis, Cell Line, Tumor (PMID 15459114)
- Epinephrine results in decreased apoptotic process, in T-Lymphocytes, Cell Line, Tumor (PMID 36423730)
- Epinephrine results in increased apoptotic process, in Coronary Vessels, Endothelial Cells, Cells, Cultured (PMID 10728402)
- Epinephrine results in increased cardiac muscle cell contraction, in Induced Pluripotent Stem Cells, Myocytes, Cardiac (PMID 25538221)
- Epinephrine results in increased cell population proliferation, in Pancreatic Ducts, Cell Line, Tumor (PMID 19106745)
- Epinephrine results in increased glycolytic process, in T-Lymphocytes, Cell Line, Tumor (PMID 36423730)
- Epinephrine results in decreased leukocyte chemotaxis, in Neutrophils, Cells, Cultured (PMID 3669109)
- [Hydrocortisone co-treated with GCG protein] inhibits the reaction [Epinephrine results in decreased leukocyte chemotaxis], in Neutrophils, Cells, Cultured (PMID 3669109)
- acipimox inhibits the reaction [[Dietary Fats co-treated with Epinephrine] results in increased lipid catabolic process], in Plasma (PMID 8228631)
- [Dietary Fats co-treated with Epinephrine] results in increased lipid catabolic process, in Plasma (PMID 8228631)
- Epinephrine results in increased lipid catabolic process (PMID 2877928)
- Epinephrine results in increased lipid catabolic process, in Adipose Tissue (PMID 4345990, 7155675)
- Epinephrine results in increased lipid catabolic process, in Adipocytes, Cells, Cultured (PMID 7155675)
- Epinephrine results in increased lipid catabolic process, in Adipocytes, Subcellular Fractions (PMID 7155675)
- Atenolol inhibits the reaction [Epinephrine results in increased membrane lipid catabolic process], in Coronary Vessels, Endothelial Cells, Cells, Cultured (PMID 10728402)
- Carvedilol inhibits the reaction [Epinephrine results in increased membrane lipid catabolic process], in Coronary Vessels, Endothelial Cells, Cells, Cultured (PMID 10728402)
- Epinephrine results in increased membrane lipid catabolic process, in Coronary Vessels, Endothelial Cells, Cells, Cultured (PMID 10728402)
- Epinephrine results in increased metabolic process, in T-Lymphocytes, Cell Line, Tumor (PMID 36423730)
- Acetylcysteine inhibits the reaction [Epinephrine results in increased micronucleus organization], in HL-60 Cells (PMID 32305330)
- [Epinephrine co-treated with INS protein] results in increased micronucleus organization, in HL-60 Cells (PMID 32305330)
- Epinephrine results in increased micronucleus organization, in HL-60 Cells (PMID 32305330)
- Propranolol inhibits the reaction [Epinephrine results in increased micronucleus organization], in HL-60 Cells (PMID 32305330)
- [manganese chloride co-treated with Epinephrine] results in increased negative regulation of cell population proliferation, in Neural Stem Cells, Cell Line, Tumor (PMID 33012730)
- [[manganese chloride results in increased oxidation of Epinephrine] which results in increased chemical synthesis of Adrenochrome] which results in increased negative regulation of cell population proliferation, in Neural Stem Cells, Cell Line, Tumor (PMID 33012730)
- [[manganese chloride results in increased oxidation of Epinephrine] which results in increased chemical synthesis of Adrenochrome] which results in increased negative regulation of DNA-templated transcription, in MCF-7 Cells (PMID 33012730)
- Epinephrine results in increased platelet degranulation, in Blood Platelets, Cells, Cultured (PMID 22273509)
- Epinephrine results in decreased positive regulation of cell population proliferation, in Lymphocytes, Cells, Cultured (PMID 25172298)
- ADRA2A promotes the reaction [Epinephrine results in increased positive regulation of CREB transcription factor activity], in PC12 Cells (PMID 17680988)
- ADRA2B promotes the reaction [Epinephrine results in increased positive regulation of CREB transcription factor activity], in PC12 Cells (PMID 17680988)
- ADRA2C promotes the reaction [Epinephrine results in increased positive regulation of CREB transcription factor activity], in PC12 Cells (PMID 17680988)
- [Epinephrine results in increased activity of ADRB2 protein] which results in increased positive regulation of CREB transcription factor activity, in HEK293 Cells (PMID 34601065)
- Epinephrine results in decreased positive regulation of mitotic cell cycle, in Lymphocytes, Cells, Cultured (PMID 25172298)
- Benzoic Acid analog inhibits the reaction [Epinephrine results in increased positive regulation of platelet aggregation], in Blood Platelets (PMID 22273509)
- Epinephrine results in increased positive regulation of platelet aggregation, in Blood Platelets, Cells, Cultured (PMID 22273509)
- ADRA2A promotes the reaction [Epinephrine results in increased positive regulation of protein kinase A signaling], in PC12 Cells (PMID 17680988)
- ADRA2B promotes the reaction [Epinephrine results in increased positive regulation of protein kinase A signaling], in PC12 Cells (PMID 17680988)
- ADRA2C promotes the reaction [Epinephrine results in increased positive regulation of protein kinase A signaling], in PC12 Cells (PMID 17680988)
- Epinephrine results in increased positive regulation of reactive oxygen species biosynthetic process, in Mammary Glands, Human, Cell Line, Tumor (PMID 24929186)
- Propranolol inhibits the reaction [Epinephrine results in increased positive regulation of reactive oxygen species biosynthetic process], in Mammary Glands, Human, Cell Line, Tumor (PMID 24929186)
- quercetin 3-O-glucuronide inhibits the reaction [Epinephrine results in increased positive regulation of reactive oxygen species biosynthetic process], in Mammary Glands, Human, Cell Line, Tumor (PMID 24929186)
- Epinephrine results in increased positive regulation of urine volume, in Urine (PMID 21037469)
- [Epinephrine affects reactive oxygen species metabolic process] which results in increased abundance of Reactive Oxygen Species, in T-Lymphocytes, Cell Line, Tumor (PMID 36423730)
- Butoxamine inhibits the reaction [Epinephrine affects regulation of blood pressure], in Cardiovascular System (PMID 6018752)
- Epinephrine affects regulation of blood pressure, in Cardiovascular System (PMID 6018752, 8214647)
- [Epinephrine co-treated with Atropine co-treated with Norepinephrine] results in increased regulation of blood pressure, in Cardiovascular System (PMID 16803915)
- Epinephrine results in increased regulation of blood pressure, in Heart (PMID 1675039)
- Epinephrine results in increased regulation of blood pressure, in Blood Vessels (PMID 17544884)
- [Isoflurane co-treated with Epinephrine] results in increased regulation of blood pressure, in Cardiovascular System (PMID 7511357)
- Isoproterenol affects the reaction [Epinephrine results in increased regulation of blood pressure], in Heart (PMID 1675039)
- Propranolol inhibits the reaction [Epinephrine affects regulation of blood pressure], in Cardiovascular System (PMID 6018752)
- [Sevoflurane co-treated with Epinephrine] results in increased regulation of blood pressure, in Cardiovascular System (PMID 7511357)
- Epinephrine affects regulation of cardiac muscle cell contraction, in Pluripotent Stem Cells, Myocytes, Cardiac (PMID 25237062)
- Epinephrine affects regulation of cell cycle, in T-Lymphocytes, Cell Line, Tumor (PMID 36423730)
- Epinephrine results in increased regulation of heart rate, in Heart (PMID 1675039, 234363)
- [Isoflurane co-treated with Epinephrine] results in increased regulation of heart rate, in Heart (PMID 7511357)
- Isoproterenol affects the reaction [Epinephrine results in increased regulation of heart rate], in Heart (PMID 1675039)
- [Lidocaine co-treated with Epinephrine] results in increased regulation of heart rate, in Heart (PMID 3456017)
- [Sevoflurane co-treated with Epinephrine] results in increased regulation of heart rate, in Heart (PMID 7511357)
- [Epinephrine co-treated with Adrenergic beta-Antagonists] results in increased vasoconstriction, in Blood Vessels (PMID 1675039)
- Epinephrine results in decreased vasoconstriction, in Blood Vessels (PMID 1675039)
- Epinephrine results in increased vasoconstriction, in Fingers, Blood Vessels (PMID 6117377)
- Epinephrine results in increased vasoconstriction, in Radial Artery (PMID 14688690)
- [Nadolol co-treated with [Lidocaine co-treated with Epinephrine]] results in increased vasoconstriction, in Dental Pulp, Blood Vessels (PMID 10599182)
- Phenoxybenzamine inhibits the reaction [Epinephrine results in increased vasoconstriction], in Radial Artery (PMID 14688690)
- Propranolol promotes the reaction [Epinephrine results in increased vasoconstriction], in Fingers, Blood Vessels (PMID 6117377)
- [Verapamil co-treated with Nitroglycerin] inhibits the reaction [Epinephrine results in increased vasoconstriction], in Radial Artery (PMID 14688690)
- Epinephrine results in increased vasodilation, in Cardiovascular System (PMID 113217)
- Propranolol inhibits the reaction [Epinephrine results in increased vasodilation], in Cardiovascular System (PMID 113217)
